Regulon: LiuR regulon
Species: Ralstonia eutropha JMP134
Database: RegPrecise 3
Biological process: Branched-chain amino acid degradation
Regulator family: MerR
Regulator locus tag: Reut_A0133
Regulog: LiuR - Ralstonia
Regulator type: Transcription factor
Size: 16 genes in 4 operons
Method: comparative genomics reconstruction; positions are relative to the first gene's start codon

Regulated operons:
- paaH. Sites: GTTGACGTTTACGTAAAC at -56 (score 6.6); GTTTACGTAAACGGCAGT at -50 (score 4.5). Genes: paaH (Reut_A0589): 3-hydroxyacyl-CoA dehydrogenase.
- Reut_A0132. Sites: GTTGACGTTTACGTTAGC at -155 (score 6.2); GTTTACGTTAGCGTCAAC at -149 (score 5.5). Genes: Reut_A0132: Metallo-beta-lactamase family protein.
- paaI-liuA-aceK-cah-ivdA-Reut_A0139-ivdC-Reut_A0141-Reut_A0142-Reut_A0143-Reut_A0144-liuB-Reut_A0146. Sites: ATTGACGTTTACGTAAAC at -58 (score 6.6); GTTTACGTAAACGTCAAT at -52 (score 5.3). Genes: paaI (Reut_A0134): Phenylacetic acid degradation-related protein; liuA (Reut_A0135): Isovaleryl-CoA dehydrogenase (EC 1.3.99.10); Butyryl-CoA dehydrogenase (EC 1.3.99.2); aceK (Reut_A0136): Isocitrate dehydrogenase phosphatase (EC 2.7.11.5)/kinase (EC 3.1.3.-); cah (Reut_A0137): Carbonic anhydrase (EC 4.2.1.1); ivdA (Reut_A0138): Acetyl-CoA C-acyltransferase (EC 2.3.1.16); Reut_A0139: Dehydrogenases with different specificities (related to short-chain alcohol dehydrogenases); ivdC (Reut_A0140): Isovaleryl-CoA dehydrogenase (EC 1.3.99.10); Butyryl-CoA dehydrogenase (EC 1.3.99.2); Reut_A0141: 2-Hydroxychromene-2-carboxylate isomerase; Reut_A0142: Putative phosphatase YieH; Reut_A0143: hypothetical protein; Reut_A0144: Maleylacetoacetate isomerase (EC 5.2.1.2) / Glutathione S-transferase; liuB (Reut_A0145): Methylcrotonyl-CoA carboxylase carboxyl transferase subunit (EC 6.4.1.4); Reut_A0146: Dienelactone hydrolase or related enzyme.
- liuR. Sites: GTTGACGCTAACGTAAAC at -99 (score 6.4); GCTAACGTAAACGTCAAC at -93 (score 5.1). Genes: liuR (Reut_A0133): Transcriptional regulator, MerR family.
